Pathway: (R)-pantothenate biosynthesis
Organism: Gloeobacter violaceus (strain ATCC 29082 / PCC 7421)

Class: Cofactor biosynthesis

Sub-pathway: (R)-pantoate from 3-methyl-2-oxobutanoate
Step 1 of 2: 3-methyl-2-oxobutanoate hydroxymethyltransferase, gene panB (gll0762), UniProt Q7NMK3, EC 2.1.2.11
  (6R)-5,10-methylene-5,6,7,8-tetrahydrofolate + 3-methyl-2-oxobutanoate + H2O = 2-dehydropantoate + (6S)-5,6,7,8-tetrahydrofolate [RHEA:11824]
  Cofactors: Mg(2+)
  Location: Cytoplasm
  Evidence for the pathway: by sequence model

Sub-pathway: beta-alanine from L-aspartate
Step 1 of 1: Aspartate 1-decarboxylase 1, gene panD1 (glr2845), UniProt Q7NCY1, EC 4.1.1.11
  L-aspartate + H(+) = beta-alanine + CO2 [RHEA:19497]
  Cofactors: pyruvate
  Location: Cytoplasm
  Function: Catalyzes the pyruvoyl-dependent decarboxylation of aspartate to produce beta-alanine.
  Evidence for the pathway: by sequence model
Step 1 of 1: Aspartate 1-decarboxylase 2, gene panD2 (glr4228), UniProt Q7NDK7, EC 4.1.1.11
  L-aspartate + H(+) = beta-alanine + CO2 [RHEA:19497]
  Cofactors: pyruvate
  Location: Cytoplasm
  Function: Catalyzes the pyruvoyl-dependent decarboxylation of aspartate to produce beta-alanine.
  Evidence for the pathway: by sequence model

Sub-pathway: (R)-pantothenate from (R)-pantoate and beta-alanine
Step 1 of 1: Bifunctional pantoate ligase/cytidylate kinase, gene panC/cmk (gll1806), UniProt Q7NJM6, EC 6.3.2.1, 2.7.4.25
  (R)-pantoate + beta-alanine + ATP = (R)-pantothenate + AMP + diphosphate + H(+) [RHEA:10912]
  CMP + ATP = CDP + ADP [RHEA:11600]
  dCMP + ATP = dCDP + ADP [RHEA:25094]
  Location: Cytoplasm
  Evidence for the pathway: by sequence model
